Gramicidin A (cpd14566) in ModelSEED biochemistry

formula C99H140N20O17, charge 0, mass 0.0; SMILES CC(C)C[C@@H](NC(=O)[C@H](C)NC(=O)CNC(=O)[C@@H](NC=O)C(C)C)C(=O)N[C@@H](C)C(=O)N[C@@H](C(=O)N[C@H](C(=O)N[C@@H](C(=O)N[C@@H](Cc1c[nH]c2ccccc12)C(=O)N[C@H](CC(C)C)C(=O)N[C@@H](Cc1c[nH]c2ccccc12)C(=O)N[C@H](CC(C)C)C(=O)N[C@@H](Cc1c[nH]c2ccccc12)C(=O)N[C@H](CC(C)C)C(=O)N[C@@H](Cc1c[nH]c2ccccc12)C(=O)NCCO)C(C)C)C(C)C)C(C)C; InChIKey ZWCXYZRRTRDGQE-LUPIJMBPSA-N

KEGG C15830; MetaCyc CPD-10415

Formed in:
- H2O [inside] + ATP [inside] + Gramicidin A [outside] => ADP [inside] + Phosphate [inside] + H+ [inside] + Gramicidin A [inside] (rxn18628, EC 3.6.3.23)